A KEGG ortholog group

Pathways
  Cell cycle - Caulobacter (map04112)

Name of this ortholog: regulator of CtrA degradation
KEGG ortholog K13592
Symbol: rcdA

Cross-references
  COG: COG5317

References
  Jenal U. The role of proteolysis in the Caulobacter crescentus cell cycle and development. Res Microbiol 160:687-95 (2009) PMID:19781638 [Caulobacter]
  McGrath PT et al. A dynamically localized protease complex and a polar specificity factor control a cell cycle master regulator. Cell 124:535-47 (2006) doi:10.1016/j.cell.2005.12.033
